Organism: Homo sapiens
Source: CORUM
Cell line: LNCaP cell lysates
Purification: coimmunoprecipitation
Reference: PMID 29379164

Subunits (2):
- G3BP2 (G3BP stress granule assembly factor 2): Ras GTPase-activating protein-binding protein 2
- TRIM25 (tripartite motif containing 25): E3 ubiquitin/ISG15 ligase TRIM25

Complex: TRIM25-G3BP2 complex
The overexpression of TRIM25 promoted prostate cancer cell proliferation and cell survival by modulating p53 nuclear export mechanism with G3BP2 interaction (PMID:29379164)
Disease: OMIM:176807 Prostate cancer (PMID:29379164).
